RPS2P51 (Homo sapiens): relations recorded in Comparative Toxicogenomics Database

RPS2P51 is affected by chloropicrin [PMID 26352163]; temozolomide [PMID 31758290].